Organism: Homo sapiens
Category: Metabolite Pathway / Drug Action

## Summary
Tolterodine is a muscarinic receptor antagonist used to treat overactive bladder with urinary incontinence, urgency, and frequency. It can be found under the brand names Detrol and Detrusitol. Tolterodine is a competitive muscarinic receptor antagonist. Both urinary bladder contraction and salivation are mediated via cholinergic muscarinic receptors. After oral administration, tolterodine is metabolized in the liver, resulting in the formation of the 5-hydroxymethyl derivative, a major pharmacologically active metabolite. The 5-hydroxymethyl metabolite, which exhibits an antimuscarinic activity similar to that of tolterodine, contributes significantly to the therapeutic effect. Both tolterodine and the 5-hydroxymethyl metabolite exhibit a high specificity for muscarinic receptors, since both show negligible activity or affinity for other neurotransmitter receptors and other potential cellular targets, such as calcium channels. Tolterodine has a pronounced effect on bladder function. The main effects of tolterodine are an increase in residual urine, reflecting an incomplete emptying of the bladder, and a decrease in detrusor pressure, consistent with an antimuscarinic action on the lower urinary tract. Tolterodine is an antimuscarinic medication that selectively and competitively binds to muscarinic M3 receptors in the bladder, thereby decreasing bladder contraction by decreasing detrusor muscle tone and increasing internal urethral sphincter tone. Possible side effects of using tolterodine may include dry mouth, headache, vertigo, and vomiting. Tolterodine can be administered as an oral capsule or tablet.

## Proteins
Inositol 1,4,5-trisphosphate receptor type 1 (ITPR1, Q14643); Protein kinase C alpha type (PRKCA, P17252); Voltage-dependent P/Q-type calcium channel subunit alpha-1A (CACNA1A, O00555); Voltage-dependent L-type calcium channel subunit beta-1 (CACNB1, Q02641); Voltage-dependent calcium channel subunit alpha-2/delta-2 (CACNA2D2, Q9NY47); Myosin light chain kinase, smooth muscle (MYLK, Q15746); Muscarinic acetylcholine receptor M3 (CHRM3, P20309); Myosin light chain 3 (MYL3, P08590); Calmodulin-1 (CALM1, P0DP23); Phospholipase; Calmodulin; Kinase

## Genes in the diagram
GNAQ, PLCB1, PPP1CB

## Compounds and other labels in the diagram
Activation; Calcium; diacylglycerol; Inhibition; Inositol 1,4,5-trisphosphate; Magnesium; Manganese; Phosphatidylinositol 4,5-bisphosphate; Protein; Tolterodine

## References
PMID 29126136, PMID 6385987, PMID 7925473, PMID 12508121, PMID 3417683, PMID 3357795, PMID 2789520, PMID 11118617, PMID 10760467, PMID 9628581, PMID 10198165, PMID 8575746, PMID 9160829, PMID 7945203

Pathway: Tolterodine Action Pathway (SMP0126381, PW127976)